Particulate Matter (part 24 of 42)
Mus musculus, Comparative Toxicogenomics Database, MeSH D052638

- [Air Pollutants results in increased abundance of Particulate Matter] which results in decreased expression of NTRK2 mRNA (PMID 34356074)
- [Air Pollutants results in increased abundance of Particulate Matter] which results in decreased expression of NTS mRNA (PMID 29883952)
- [Air Pollutants results in increased abundance of Particulate Matter] which results in increased expression of NUAK1 mRNA (PMID 29883952)
- [Particulate Matter results in increased abundance of Nitrates] which results in increased expression of NUBP2 mRNA (PMID 35964746)
- [Particulate Matter results in increased abundance of Nitrates] which results in increased expression of NUDC mRNA (PMID 35964746)
- [Particulate Matter results in increased abundance of Nitrates] which results in increased expression of NUDT14 mRNA (PMID 35964746)
- [Particulate Matter results in increased abundance of Nitrates] which results in increased expression of NUDT3 mRNA (PMID 35964746)
- [Air Pollutants results in increased abundance of Particulate Matter] which results in decreased expression of NUF2 mRNA (PMID 36008994)
- [Air Pollutants results in increased abundance of Particulate Matter] which results in increased expression of NUGGC mRNA (PMID 34416640)
- [Air Pollutants results in increased abundance of Particulate Matter] which results in increased expression of NUMA1 mRNA (PMID 32579111)
- [Air Pollutants results in increased abundance of Particulate Matter] which results in increased expression of NUMBL mRNA (PMID 32579111)
- [Air Pollutants results in increased abundance of Particulate Matter] which results in increased expression of NUP188 mRNA (PMID 32579111)
- [Air Pollutants results in increased abundance of Particulate Matter] which results in increased expression of NUP210 mRNA (PMID 32579111)
- [Particulate Matter results in increased abundance of Nitrates] which results in increased expression of NUP50 mRNA (PMID 35964746)
- [Particulate Matter results in increased abundance of Nitrates] which results in increased expression of NUP58 mRNA (PMID 35964746)
- [Particulate Matter results in increased abundance of Nitrates] which results in increased expression of NUP93 mRNA (PMID 35964746)
- [Air Pollutants results in increased abundance of Particulate Matter] which results in decreased expression of NUSAP1 mRNA (PMID 36008994)
- [Particulate Matter results in increased abundance of Nitrates] which results in increased expression of NUTF2 mRNA (PMID 35964746)
- [Air Pollutants results in increased abundance of Particulate Matter] which results in increased expression of NVL mRNA (PMID 32579111)
- [Air Pollutants results in increased abundance of Particulate Matter] which results in increased expression of NXF7 mRNA (PMID 29883952)
- [Particulate Matter results in increased abundance of Nitrates] which results in increased expression of NXPE3 mRNA (PMID 35964746)
- [Particulate Matter results in increased abundance of Nitrates] which results in increased expression of NXT1 mRNA (PMID 35964746)
- [Particulate Matter results in increased abundance of Nitrates] which results in increased expression of OARD1 mRNA (PMID 35964746)
- [Air Pollutants results in increased abundance of Particulate Matter] which results in increased expression of OAS1A mRNA (PMID 34356074)
- [Air Pollutants results in increased abundance of Particulate Matter] which results in increased expression of OAS1B mRNA (PMID 36008994)
- [Air Pollutants results in increased abundance of Particulate Matter] which results in increased expression of OAS1F mRNA (PMID 32846909)
- [Air Pollutants results in increased abundance of Particulate Matter] which results in increased expression of OAS2 mRNA (PMID 34356074)
- [Air Pollutants results in increased abundance of Particulate Matter] which results in increased expression of OAS3 mRNA (PMID 34356074)
- [Air Pollutants results in increased abundance of Particulate Matter] which results in increased expression of OASL1 mRNA (PMID 36008994)
- [Particulate Matter results in increased abundance of Nitrates] which results in increased expression of OASL1 mRNA (PMID 35964746)
- [Air Pollutants results in increased abundance of Particulate Matter] which results in decreased expression of OAT mRNA (PMID 29883952)
- [Air Pollutants results in increased abundance of Particulate Matter] which results in increased expression of OAT mRNA (PMID 32579111)
- [Particulate Matter results in increased abundance of Nitrates] which results in increased expression of OAT mRNA (PMID 35964746)
- [Soot results in increased abundance of Particulate Matter] which results in increased expression of OBP1A mRNA (PMID 37981204)
- [Soot results in increased abundance of Particulate Matter] which results in increased expression of OBP2A mRNA (PMID 37981204)
- [Air Pollutants results in increased abundance of Particulate Matter] which results in increased expression of OBSL1 mRNA (PMID 32579111)
- [Particulate Matter results in increased abundance of Nitrates] which results in increased expression of OCIAD1 mRNA (PMID 35964746)
- [Air Pollutants results in increased abundance of Particulate Matter] which results in decreased expression of OCLN protein (PMID 39979029)
- [Vehicle Emissions results in increased abundance of Particulate Matter] which results in decreased expression of OCLN mRNA (PMID 38056096)
- [Particulate Matter results in increased abundance of Nitrates] which results in increased expression of ODC1 mRNA (PMID 35964746)
- [Air Pollutants results in increased abundance of Particulate Matter] which results in increased expression of OGDH mRNA (PMID 32579111)
- [Particulate Matter results in increased abundance of Nitrates] which results in increased expression of OGFR mRNA (PMID 35964746)
- [Air Pollutants results in increased abundance of Particulate Matter] which results in increased expression of OGN mRNA (PMID 32579111)
- [Air Pollutants results in increased abundance of Particulate Matter] which results in decreased expression of OGT mRNA (PMID 29883952)
- [Vehicle Emissions results in increased abundance of Particulate Matter] which results in increased expression of OLFM4 mRNA (PMID 34429070)
- [Air Pollutants results in increased abundance of Particulate Matter] which results in increased expression of OLFML1 mRNA (PMID 32579111)
- [Air Pollutants results in increased abundance of Particulate Matter] which results in increased expression of OLFML3 mRNA (PMID 32579111)
- [Air Pollutants results in increased abundance of Particulate Matter] which results in increased expression of OLR1 mRNA (PMID 30682754, 36008994)
- [Air Pollutants results in increased abundance of Particulate Matter] which results in decreased expression of OPA1 protein (PMID 33780121)
- [Particulate Matter co-treated with Sulfur Dioxide co-treated with Nitrogen Dioxide] results in decreased expression of OPA1 protein (PMID 27521637)
- [Air Pollutants results in increased abundance of Particulate Matter] which results in increased expression of OPALIN mRNA (PMID 32579111)
- [Air Pollutants results in increased abundance of Particulate Matter] which results in increased expression of OPN1MW mRNA (PMID 29883952)
- [Air Pollutants results in increased abundance of Particulate Matter] which results in decreased expression of OR10AC1 mRNA (PMID 29883952)
- [Air Pollutants results in increased abundance of Particulate Matter] which results in increased expression of OR10D5J mRNA (PMID 29883952)
- [Vehicle Emissions results in increased abundance of Particulate Matter] which affects the expression of OR11M3 mRNA (PMID 36293318)
- [Air Pollutants results in increased abundance of Particulate Matter] which results in decreased expression of OR11N2 mRNA (PMID 29883952)
- [Air Pollutants results in increased abundance of Particulate Matter] which results in increased expression of OR12K5 mRNA (PMID 29883952)
- [Air Pollutants results in increased abundance of Particulate Matter] which results in increased expression of OR1F19 mRNA (PMID 29883952)
- [Air Pollutants results in increased abundance of Particulate Matter] which results in increased expression of OR2AH1 mRNA (PMID 29883952)
- [Air Pollutants results in increased abundance of Particulate Matter] which results in increased expression of OR2G7 mRNA (PMID 29883952)
- [Air Pollutants results in increased abundance of Particulate Matter] which results in increased expression of OR2N1 mRNA (PMID 29883952)
- [Air Pollutants results in increased abundance of Particulate Matter] which results in decreased expression of OR2Y1F mRNA (PMID 29883952)
- [Air Pollutants results in increased abundance of Particulate Matter] which results in increased expression of OR2Y6 mRNA (PMID 29883952)
- [Air Pollutants results in increased abundance of Particulate Matter] which results in increased expression of OR3A10 mRNA (PMID 29883952)
- [Air Pollutants results in increased abundance of Particulate Matter] which results in decreased expression of OR4K5 mRNA (PMID 29883952)
- [Air Pollutants results in increased abundance of Particulate Matter] which results in decreased expression of OR4N5 mRNA (PMID 29883952)
- [Air Pollutants results in increased abundance of Particulate Matter] which results in increased expression of OR4P19 mRNA (PMID 29883952)
- [Air Pollutants results in increased abundance of Particulate Matter] which results in decreased expression of OR4P21 mRNA (PMID 29883952)
- [Air Pollutants results in increased abundance of Particulate Matter] which results in decreased expression of OR51K2 mRNA (PMID 29883952)
- [Air Pollutants results in increased abundance of Particulate Matter] which results in decreased expression of OR52B4I mRNA (PMID 29883952)
- [Air Pollutants results in increased abundance of Particulate Matter] which results in increased expression of OR52N2B mRNA (PMID 29883952)
- [Air Pollutants results in increased abundance of Particulate Matter] which results in increased expression of OR5B95 mRNA (PMID 29883952)
- [Air Pollutants results in increased abundance of Particulate Matter] which results in increased expression of OR5B98 mRNA (PMID 29883952)
- [Air Pollutants results in increased abundance of Particulate Matter] which results in decreased expression of OR5V1 mRNA (PMID 36008994)
- [Air Pollutants results in increased abundance of Particulate Matter] which results in decreased expression of OR5V1B mRNA (PMID 36008994)
- [Vehicle Emissions results in increased abundance of Particulate Matter] which results in decreased expression of OR6C216 mRNA (PMID 34429070)
- [Air Pollutants results in increased abundance of Particulate Matter] which results in increased expression of OR7A35 mRNA (PMID 29883952)
- [Air Pollutants results in increased abundance of Particulate Matter] which results in increased expression of OR7G17 mRNA (PMID 29883952)
- [Air Pollutants results in increased abundance of Particulate Matter] which results in increased expression of OR8B1D mRNA (PMID 29883952)
- [Air Pollutants results in increased abundance of Particulate Matter] which results in decreased expression of OR8G34 mRNA (PMID 29883952)
- [Air Pollutants results in increased abundance of Particulate Matter] which results in increased expression of OR8G4 mRNA (PMID 29883952)
- [Air Pollutants results in increased abundance of Particulate Matter] which results in decreased expression of OR8J3C mRNA (PMID 29883952)
- [Particulate Matter results in increased abundance of Nitrates] which results in increased expression of ORAI2 mRNA (PMID 35964746)
- [Particulate Matter results in increased abundance of Nitrates] which results in increased expression of ORAI3 mRNA (PMID 35964746)
- [Air Pollutants results in increased abundance of Particulate Matter] which results in decreased expression of ORM2 mRNA (PMID 32780721)
- [Particulate Matter results in increased abundance of Nitrates] which results in increased expression of ORMDL3 mRNA (PMID 35964746)
- [Particulate Matter results in increased abundance of Nitrates] which results in increased expression of OS9 mRNA (PMID 35964746)
- [Air Pollutants results in increased abundance of Particulate Matter] which results in increased expression of OSBP2 mRNA (PMID 32579111, 36008994)
- [Air Pollutants results in increased abundance of Particulate Matter] which results in increased expression of OSBPL10 mRNA (PMID 32579111)
- [Particulate Matter results in increased abundance of Nitrates] which results in increased expression of OSBPL5 mRNA (PMID 35964746)
- [Air Pollutants results in increased abundance of Particulate Matter] which results in increased expression of OSBPL7 mRNA (PMID 32579111)
- [Vehicle Emissions results in increased abundance of Particulate Matter] which results in increased expression of OSER1 mRNA (PMID 34429070)
- [Air Pollutants results in increased abundance of Particulate Matter] which results in increased expression of OSGIN2 mRNA (PMID 36008994)
- [Air Pollutants results in increased abundance of Particulate Matter] which results in increased expression of OSM mRNA (PMID 36008994)
- [Particulate Matter results in increased abundance of Nitrates] which results in increased expression of OSTC mRNA (PMID 35964746)
- [Air Pollutants results in increased abundance of Particulate Matter] which results in increased expression of OTOF mRNA (PMID 32579111)
- [Particulate Matter results in increased abundance of Nitrates] which results in increased expression of OTUD1 mRNA (PMID 35964746)
- [Air Pollutants results in increased abundance of Particulate Matter] which results in increased expression of OTUD7A mRNA (PMID 32579111)
- [Particulate Matter results in increased abundance of Nitrates] which results in increased expression of OTUD7B mRNA (PMID 35964746)
- [Particulate Matter results in increased abundance of Nitrates] which results in increased expression of OTULIN mRNA (PMID 35964746)
- [Particulate Matter results in increased abundance of Nitrates] which results in increased expression of OTULINL mRNA (PMID 35964746)
- [[Coal results in increased abundance of Particulate Matter] which co-treated with OVA protein] results in decreased expression of and results in decreased secretion of TGFB1 protein (PMID 30713661)
- [Vehicle Emissions results in increased abundance of Particulate Matter] which results in increased susceptibility to OVAL protein (PMID 24365139)
- [[Vehicle Emissions results in increased abundance of Particulate Matter] which results in increased susceptibility to OVAL protein] which results in increased expression of TNF mRNA (PMID 24365139)
- [[Vehicle Emissions results in increased abundance of Particulate Matter] which results in increased susceptibility to OVAL protein] which results in increased secretion of TNF protein (PMID 24365139)
- [[Vehicle Emissions results in increased abundance of Particulate Matter] which results in increased susceptibility to OVAL protein] which results in increased susceptibility to Methacholine Chloride (PMID 24365139)
- [Air Pollutants results in increased abundance of Particulate Matter] which results in decreased expression of OXCT1 mRNA (PMID 29883952)
- [Particulate Matter results in increased abundance of Nitrates] which results in increased expression of OXCT1 mRNA (PMID 35964746)
- [[Ozone results in increased oxidation of Particulate Matter] which results in increased chemical synthesis of Aerosols] which results in decreased expression of OXTR mRNA (PMID 25361045)
- [Vehicle Emissions results in increased abundance of Particulate Matter] which results in increased expression of OXTR mRNA (PMID 34609516)
- [Air Pollutants results in increased abundance of Particulate Matter] which results in increased expression of P2RX2 mRNA (PMID 29883952)
- [Air Pollutants results in increased abundance of Particulate Matter] which results in decreased expression of P2RX7 mRNA (PMID 29883952)
- [Air Pollutants results in increased abundance of Particulate Matter] which results in decreased expression of P2RY1 mRNA (PMID 34416640)
- [Vehicle Emissions results in increased abundance of Particulate Matter] which results in increased expression of P2RY1 mRNA (PMID 34429070)
- [Particulate Matter results in increased abundance of Nitrates] which results in increased expression of P2RY12 mRNA (PMID 35964746)
- [Vehicle Emissions results in increased abundance of Particulate Matter] which results in decreased expression of P2RY6 mRNA (PMID 31568751)
- [Air Pollutants results in increased abundance of Particulate Matter] which results in increased expression of P3H2 mRNA (PMID 36008994)
- [Air Pollutants results in increased abundance of Particulate Matter] which results in decreased expression of P4HA1 mRNA (PMID 32780721)
- [P4HB gene mutant form affects the susceptibility to Particulate Matter] which results in decreased expression of P4HB mRNA (PMID 21222557, 21222557)
- [Particulate Matter results in increased abundance of Nitrates] which results in increased expression of PA2G4 mRNA (PMID 35964746)
- [Particulate Matter results in increased abundance of Nitrates] which results in increased expression of PACC1 mRNA (PMID 35964746)
- [Air Pollutants results in increased abundance of Particulate Matter] which results in increased expression of PACS1 mRNA (PMID 32579111)
- [Air Pollutants results in increased abundance of Particulate Matter] which results in decreased expression of PACS2 mRNA (PMID 29883952)
- [Air Pollutants results in increased abundance of Particulate Matter] which results in increased expression of PACSIN1 mRNA (PMID 32579111)
- [Particulate Matter results in increased abundance of Nitrates] which results in increased expression of PACSIN2 mRNA (PMID 35964746)
- [Air Pollutants results in increased abundance of Particulate Matter] which results in decreased expression of PACSIN3 mRNA (PMID 29883952)
- [Vehicle Emissions results in increased abundance of Particulate Matter] which results in decreased expression of PADI6 mRNA (PMID 34429070)
- [Particulate Matter results in increased abundance of Nitrates] which results in increased expression of PAF1 mRNA (PMID 35964746)
- [Particulate Matter results in increased abundance of Nitrates] which results in increased expression of PAFAH1B3 mRNA (PMID 35964746)
- [Air Pollutants results in increased abundance of Particulate Matter] which results in increased expression of PAG1 mRNA (PMID 29883952)
- [Air Pollutants results in increased abundance of Particulate Matter] which results in increased expression of PAICS mRNA (PMID 32579111)
- [Particulate Matter results in increased abundance of Nitrates] which results in increased expression of PAICS mRNA (PMID 35964746)
- [Air Pollutants results in increased abundance of Particulate Matter] which results in increased expression of PAIP1 mRNA (PMID 32579111)
- [Air Pollutants results in increased abundance of Particulate Matter] which results in increased expression of PAIP2 mRNA (PMID 32579111)
- [Air Pollutants results in increased abundance of Particulate Matter] which results in increased expression of PAK6 mRNA (PMID 32579111)
- [Air Pollutants results in increased abundance of Particulate Matter] which results in increased expression of PAMR1 mRNA (PMID 39002939)
- [Particulate Matter results in increased abundance of Nitrates] which results in increased expression of PANX1 mRNA (PMID 35964746)
- [Vehicle Emissions results in increased abundance of Particulate Matter] which results in increased expression of PANX1 mRNA (PMID 31568751)
- [Particulate Matter results in increased abundance of Nitrates] which results in increased expression of PARK7 mRNA (PMID 35964746)
- [Air Pollutants results in increased abundance of Particulate Matter] which results in increased expression of PARL mRNA (PMID 29883952)
- [Particulate Matter results in increased abundance of Nitrates] which results in increased expression of PARL mRNA (PMID 35964746)
- [Particulate Matter results in increased abundance of Nitrates] which results in increased expression of PARN mRNA (PMID 35964746)
- [Particulate Matter results in increased abundance of Nitrates] which results in increased expression of PARP1 mRNA (PMID 35964746)
- [Air Pollutants results in increased abundance of Particulate Matter] which results in increased expression of PARP14 mRNA (PMID 36008994)
- [Particulate Matter results in increased abundance of Nitrates] which results in increased expression of PARP2 mRNA (PMID 35964746)
- [Particulate Matter results in increased abundance of Nitrates] which results in increased expression of PARP3 mRNA (PMID 35964746)
- [Air Pollutants results in increased abundance of Particulate Matter] which results in decreased expression of PARP8 mRNA (PMID 29883952)
- [Air Pollutants results in increased abundance of Particulate Matter] which results in decreased expression of PARPBP mRNA (PMID 36008994)
- [Particulate Matter results in increased abundance of Nitrates] which results in increased expression of PARVB mRNA (PMID 35964746)
- [Particulate Matter results in increased abundance of Nitrates] which results in increased expression of PARVG mRNA (PMID 35964746)
- [Air Pollutants results in increased abundance of Particulate Matter] which results in increased expression of PATE2 mRNA (PMID 29883952)
- [Particulate Matter results in increased abundance of Nitrates] which results in increased expression of PAX5 mRNA (PMID 35964746)
- [Air Pollutants results in increased abundance of Particulate Matter] which results in increased expression of PAXIP1 mRNA (PMID 32579111)
- [Particulate Matter results in increased abundance of Nitrates] which results in increased expression of PAXX mRNA (PMID 35964746)
- [Air Pollutants results in increased abundance of Particulate Matter] which results in decreased expression of PBK mRNA (PMID 36008994)
- [Air Pollutants results in increased abundance of Particulate Matter] which results in increased expression of PBK mRNA (PMID 29883952)
- [Vehicle Emissions results in increased abundance of Particulate Matter] which results in increased expression of PBK mRNA (PMID 34429070)
- [Particulate Matter results in increased abundance of Nitrates] which results in increased expression of PCBP1 mRNA (PMID 35964746)
- [Air Pollutants results in increased abundance of Particulate Matter] which results in decreased expression of PCDH1 mRNA (PMID 29883952)
- [Air Pollutants results in increased abundance of Particulate Matter] which results in increased expression of PCDH1 mRNA (PMID 32579111)
- [Air Pollutants results in increased abundance of Particulate Matter] which results in increased expression of PCDH12 mRNA (PMID 29883952)
- [Air Pollutants results in increased abundance of Particulate Matter] which results in increased expression of PCDH17 mRNA (PMID 29883952)
- [Vehicle Emissions results in increased abundance of Particulate Matter] which results in increased expression of PCDH8 mRNA (PMID 34429070)
- [Air Pollutants results in increased abundance of Particulate Matter] which results in increased expression of PCDHB13 mRNA (PMID 29883952)
- [Air Pollutants results in increased abundance of Particulate Matter] which results in decreased expression of PCDHB9 mRNA (PMID 34356074)
- [Air Pollutants results in increased abundance of Particulate Matter] which results in increased expression of PCDHGA12 mRNA (PMID 32579111)
- [Air Pollutants results in increased abundance of Particulate Matter] which results in increased expression of PCDHGA3 mRNA (PMID 32579111)
- [Air Pollutants results in increased abundance of Particulate Matter] which results in increased expression of PCDHGB1 mRNA (PMID 32579111)
- [Air Pollutants results in increased abundance of Particulate Matter] which results in increased expression of PCDHGC5 mRNA (PMID 32579111)
- [Particulate Matter results in increased abundance of Nitrates] which results in increased expression of PCED1B mRNA (PMID 35964746)
- [Air Pollutants results in increased abundance of Particulate Matter] which results in increased expression of PCGF2 mRNA (PMID 32579111)
- [Particulate Matter results in increased abundance of Nitrates] which results in increased expression of PCIF1 mRNA (PMID 35964746)
- [Air Pollutants results in increased abundance of Particulate Matter] which results in decreased expression of PCK1 mRNA (PMID 32780721)
- [Air Pollutants results in increased abundance of Particulate Matter] which results in decreased expression of PCLAF mRNA (PMID 36008994)
- [Soot results in increased abundance of Particulate Matter] which results in increased expression of PCLO mRNA (PMID 37981204)
- [Particulate Matter results in increased abundance of Nitrates] which results in increased expression of PCMT1 mRNA (PMID 35964746)
- Acetylcysteine inhibits the reaction [[Vehicle Emissions results in increased abundance of Particulate Matter] which results in increased expression of PCNA protein] (PMID 31551408)
- [Particulate Matter results in increased abundance of Nitrates] which results in increased expression of PCNA mRNA (PMID 35964746)
- [Vehicle Emissions results in increased abundance of Particulate Matter] which results in increased expression of PCNA protein (PMID 31551408)
- [Air Pollutants results in increased abundance of Particulate Matter] which results in increased expression of PCNT mRNA (PMID 32579111)
- [Air Pollutants results in increased abundance of Particulate Matter] which results in increased expression of PCNX2 mRNA (PMID 32579111)
- [Air Pollutants results in increased abundance of Particulate Matter] which results in increased expression of PCNX3 mRNA (PMID 32579111)
- [Particulate Matter results in increased abundance of Nitrates] which results in increased expression of PCP4L1 mRNA (PMID 35964746)
- [Air Pollutants results in increased abundance of Particulate Matter] which results in increased expression of PCSK2OS2 mRNA (PMID 32579111)
- [Air Pollutants results in increased abundance of Particulate Matter] which results in decreased expression of PCYOX1 mRNA (PMID 36008994)
- [Particulate Matter results in increased abundance of Nitrates] which results in increased expression of PDAP1 mRNA (PMID 35964746)
- [Air Pollutants results in increased abundance of Particulate Matter] which results in increased expression of PDCD1 mRNA (PMID 36008994)
- [Air Pollutants results in increased abundance of Particulate Matter] which results in increased expression of PDCD11 mRNA (PMID 32579111)
- [Particulate Matter results in increased abundance of Nitrates] which results in increased expression of PDCD11 mRNA (PMID 35964746)
- [Air Pollutants results in increased abundance of Particulate Matter] which results in decreased expression of PDCD4 mRNA (PMID 36008994)
- [Particulate Matter results in increased abundance of Nitrates] which results in increased expression of PDCD6 mRNA (PMID 35964746)
- [Particulate Matter results in increased abundance of Nitrates] which results in increased expression of PDCD7 mRNA (PMID 35964746)
- [Particulate Matter results in increased abundance of Nitrates] which results in increased expression of PDCL mRNA (PMID 35964746)
- [Air Pollutants results in increased abundance of Particulate Matter] which results in decreased expression of PDE1B mRNA (PMID 29883952)
- [Vehicle Emissions results in increased abundance of Particulate Matter] which results in increased expression of PDE2A mRNA (PMID 34429070, 36246901)
- [Vehicle Emissions results in increased abundance of Particulate Matter] which results in increased expression of PDE3B mRNA (PMID 34429070)
- [Air Pollutants results in increased abundance of Particulate Matter] which results in increased expression of PDE4A mRNA (PMID 32579111)
- [Air Pollutants results in increased abundance of Particulate Matter] which affects the expression of PDE4B mRNA (PMID 32780721)
- [Soot results in increased abundance of Particulate Matter] which results in increased expression of PDE4D mRNA (PMID 37981204)
- [Air Pollutants results in increased abundance of Particulate Matter] which results in increased expression of PDE4DIP mRNA (PMID 32579111, 32780721)
- [Air Pollutants results in increased abundance of Particulate Matter] which results in increased expression of PDE6D mRNA (PMID 32579111)
- [Air Pollutants results in increased abundance of Particulate Matter] which results in decreased expression of PDE6H mRNA (PMID 29883952)
- [Air Pollutants results in increased abundance of Particulate Matter] which results in decreased expression of PDGFB mRNA (PMID 29883952)
- [Air Pollutants results in increased abundance of Particulate Matter] which results in increased expression of PDGFB mRNA (PMID 32579111, 36008994)
- [Vehicle Emissions results in increased abundance of Particulate Matter] which results in decreased expression of PDGFB mRNA (PMID 36246901)
- [Air Pollutants results in increased abundance of Particulate Matter] which results in decreased expression of PDGFRA mRNA (PMID 34416640)
- [PDGFRA gene mutant form affects the susceptibility to Particulate Matter] which results in decreased expression of PDGFRA mRNA (PMID 21222557, 21222557)
- [Vehicle Emissions results in increased abundance of Particulate Matter] which results in increased expression of PDGFRA mRNA (PMID 34429070)
- [Particulate Matter results in increased abundance of Nitrates] which results in increased expression of PDHA1 mRNA (PMID 35964746)
- [Air Pollutants results in increased abundance of Particulate Matter] which results in increased expression of PDHB mRNA (PMID 32579111)
- [Vehicle Emissions results in increased abundance of Particulate Matter] which results in decreased expression of PDIA3 mRNA (PMID 31568751)
